Eptifibatide Action Pathway (new) (SMP0126461)

Organism: Homo sapiens
Category: Metabolite Pathway / Drug Action

Summary
Eptifibatide, marketed as Integrilin, is a platelet aggregation inhibitor drug. It is administered intravenously and can act to decrease platelet aggregation for up to two days after administration. Eptifibatide is a small peptide derived from rattlesnake venom that targets glycoprotein IIb/IIIa receptors on the outer membrane of platelets. In the blood vessel, eptifibatide causes a conformational change in the integrins on the surface of activated platelets. This prevents the binding of fibrinogen to these integrins, which in turn prevents the platelets from being held together by these fibrinogen fibres. The conformational change also prevents the binding of the von Willebrand factor to the platelets, which also prevents aggregation and adhesion.

Proteins
Integrin alpha-IIb (ITGA2B, P08514); Integrin beta-3 (ITGB3, P05106); von Willebrand factor

Genes in the diagram
FGG

Compounds and other labels in the diagram
Eptifibatide

References
PMID 14728062, PMID 31082110, PMID 14967064, PMID 2439501, PMID 2345548, PMID 2322558, PMID 6688357, PMID 2990550, PMID 14702039